Pathway figure: Mitochondrial Dysfunction in Cancer Cachexia: Impact on Muscle Health and Regeneration
Paper: Mitochondrial Dysfunction in Cancer Cachexia: Impact on Muscle Health and Regeneration. Marc Beltrà, et al. Cells. 2021 Nov;10(11):3150. PMC8621344, F2
Possible Homo sapiens genes, matched automatically to the figure's text: PAX7, BED, REST

Caption: Cancer and the consequent inactivity impair the myogenic process, either directly via cytokine release or through several mechanisms including neuromuscular junction (NMJ) disruption, and mitochondrial and sarcolemmal damage. Several interventions have been proposed, mainly focused on signaling pathway inhibition, cytokine modulation, and exercise or exercise-mimicking metabolism modulators. Image created with BioRender.com (accessed on 17 August 2021).
